Lmnb2 (MGI:MGI:96796)
Organism: Mus musculus
Type: Gene Ontology causal activity model

Other statements:
- Lmnb2 (located in lamin filament) [PMID 8032679]
- Lmnb2 (located in nuclear envelope (part of cerebral cortex; part of neuron)) [PMID 20457914]
- Lmnb2 (located in nuclear envelope (part of neuron)) [PMID 16364897]
- Lmnb2 (located in nuclear periphery) [PMID 28811369]
- Lmnb2 (located in nucleus) [PMID 22349700]